Pathway figure: Denosumab in Giant Cell Tumor of Bone: Multidisciplinary Medical Management Based on Pathophysiological Mechanisms and Real-World Evidence
Paper: Denosumab in Giant Cell Tumor of Bone: Multidisciplinary Medical Management Based on Pathophysiological Mechanisms and Real-World Evidence. Aneta Maria Borkowska, et al. Cancers (Basel). 2022 May;14(9):2290. PMC9100084, F1
Automatic matches of the figure's words to Homo sapiens gene names (unchecked): TNFSF11, BTF3P11, TNFRSF11B, PTH, PTRH2, PTHLH

Caption: The basic metabolic unit’s physiologic signaling pathway and its precursors. The osteocyte is the main cell responsible for osteological metabolic regulation, as it regulates osteoblasts through sclerostin and controls osteoclasts through RANKL/OPG expression. RANKL increases osteoclastogenesis and osteoclast survival by acting on RANK. RANKL expression and signaling are critical mechanisms for activating osteoclasts and driving subsequent bone remodeling through hydroxyapatite and collagen resorption events. RANKL—nuclear factor-kB receptor activator ligand; RANK—receptor located on osteoclasts; OPG—osteoprotegerin; PTH—parathyroid hormone; PTHrP—parathyroid hormone-related protein.
